# yybP-ykoY regulon

Organism: Clostridium beijerincki NCIMB 8052
Source: RegPrecise 3
Regulator type: RNA regulatory element
Size: 4 genes in 4 operons
Method: comparative genomics reconstruction; positions are relative to the first gene's start codon

Regulated operons:
Operon Cbei_1147
  Element: TTCATATAACTTAGG... at -182 (score 47.1)
  Cbei_1147 (Cbei_3038): probable metal-dependent peptidase
Operon htpX
  Element: CTCATTTATAGGGGG... at -211 (score 64.8)
  htpX (Cbei_2213): Peptidase M48, Ste24p precursor
Operon ykoY
  Element: CACTAAGCATTTTTT... at -373 (score 17.3)
  ykoY (Cbei_2212): Membrane protein, TerC family
Operon atcL
  Element: TCACTACATTAAAAG... at -347 (score 48.5)
  atcL (Cbei_0306): Calcium-transporting ATPase (EC 3.6.3.8)

Regulator family: RF00080
Regulog: yybP-ykoY - Clostridiaceae
